Spermidine
Danio rerio, Comparative Toxicogenomics Database, MeSH D013095

Effects on cell and tissue processes:
- [[Cadmium co-treated with [Polypropylenes results in increased abundance of Microplastics]] affects metabolic process] which results in increased abundance of Spermidine, in Intestines (PMID 39288879)
- [[Cadmium co-treated with [Polyvinyl Chloride results in increased abundance of Microplastics]] affects metabolic process] which results in increased abundance of Spermidine, in Intestines (PMID 39288879)
- [[Polypropylenes results in increased abundance of Microplastics] which affects metabolic process] which results in increased abundance of Spermidine, in Intestines (PMID 39288879)
- [[Polyvinyl Chloride results in increased abundance of Microplastics] which affects metabolic process] which results in increased abundance of Spermidine, in Intestines (PMID 39288879)
